Organism: Homo sapiens
Specific function: Plays a crucial role in elastic fiber formation in tissue, and in the formation of ultrastructural connections between elastic laminae and smooth muscle cells in the aorta, therefore participates in terminal differentiation and maturation of smooth muscle cell (SMC) and in the mechanical properties and wall integrity maintenance of the aorta (PubMed:27339457). In addition, is involved in the control of collagen fibril assembly in tissue throught proteolytic activation of LOX leading to cross- linking of collagen and elastin (By similarity). Also promotes ELN coacervation and participates in the deposition of ELN coacervates on to microfibrils but also regulates ELN cross- linking through LOX interaction (PubMed:18973305, PubMed:19570982). Moreover adheres to the cells through heparin binding in a calcium-dependent manner and regulates vascularlar smooth muscle cells proliferation through angiotensin signaling (PubMed:23782690).
Domains: EGF_CA (PF07645), cEGF (PF12662)

Associated metabolites:
Elastin

Gene Ontology:
Biological process: elastic fiber assembly; vascular associated smooth muscle cell development; positive regulation of collagen fibril organization; aorta development; negative regulation of vascular associated smooth muscle cell proliferation; regulation of collagen fibril organization; positive regulation of smooth muscle cell-matrix adhesion; positive regulation of aortic smooth muscle cell differentiation; aorta smooth muscle tissue morphogenesis
Cellular component: microfibril; collagen-containing extracellular matrix; elastic fiber; extracellular vesicle; basement membrane; extracellular vesicular exosome; extracellular region; extracellular matrix
Molecular function: extracellular matrix structural constituent; heparin binding; calcium ion binding; protein homodimerization activity

References:
PMID 14702039, PMID 15489334, PMID 16554811, PMID 12975309, PMID 16303743, PMID 24275569, PMID 17255108, PMID 19570982, PMID 10601734, PMID 10982184, PMID 23782690, PMID 27339457, PMID 18973305, PMID 19349279, PMID 22919265, PMID 16685658, PMID 17937443, PMID 20389311, PMID 22943132

Protein: EGF-containing fibulin-like extracellular matrix protein 2 (gene EFEMP2, UniProt O95967, HMDBP13403); also called Fibulin-4, Protein UPH1, FIBL-4